Reaction: H2O + Ethyl glutarate <-> Ethanol + Glutarate (SABIO-RK)

Rattus norvegicus: omega-amidase (EC 3.5.1.3). Source: Rat liver omega-amidase. Purification and properties (PMID 5114531).
  Ethyl glutarate + H2O => Ethanol + Glutarate; tissue liver; rate law Michaelis-Menten; pH 8, 30 °C; Km(Ethyl glutarate) 0.0099 M, Vmax 2.5e-05 mol s^-1 g^-1